microRNA: hsa-miR-767-5p
Species: Mus musculus
Database: miRTarBase
Content: experimentally tested microRNA to target interactions; genes are those of the organism named

Weak evidence from HITS-CLIP聽, PMID 24038734 (3):
Klf6, Gtpbp1, Pigs
